Organism: Staphylococcus aureus (strain USA300)

Sub-pathway: D-fructose 6-phosphate from N-acetylneuraminate
Step 1 of 5: N-acetylneuraminate lyase, gene nanA (SAUSA300_0315), UniProt Q2FJU9, EC 4.1.3.3
  aceneuramate = aldehydo-N-acetyl-D-mannosamine + pyruvate [RHEA:23296]
  Location: Cytoplasm
  Evidence for the pathway: by sequence model
Step 3 of 5: N-acetylmannosamine-6-phosphate 2-epimerase, gene nanE (SAUSA300_0318), UniProt Q2FJU6, EC 5.1.3.9
  an N-acyl-D-mannosamine 6-phosphate => an N-acyl-D-glucosamine 6-phosphate [RHEA:23932] PMID:34437902
  aldehydo-N-acetyl-D-mannosamine 6-phosphate => N-acetyl-D-glucosamine 6-phosphate [RHEA:25257] PMID:34437902
  Function: Epimerase involved in the degradation of sialic acid (PubMed:34437902). Converts N-acetylmannosamine-6-phosphate (ManNAc-6-P) to N-acetylglucosamine-6-phosphate (GlcNAc-6-P) (PubMed:34437902). Uses a substrate-assisted proton displacement mechanism to invert the C2 stereocenter of ManNAc-6-P (PubMed:34437902). It involves a lysine (Lys-63), which removes a proton from the C2 of the substrate, and a glutamate (Glu-180), which reprotonates the C2 position on the opposite face to generate the product epimer (PubMed:34437902).
  Evidence for the pathway: curator inference
Step 5 of 5: Glucosamine-6-phosphate deaminase, gene nagB (SAUSA300_0554), UniProt Q2FJ71, EC 3.5.99.6
  alpha-D-glucosamine 6-phosphate + H2O = beta-D-fructose 6-phosphate + NH4(+) [RHEA:12172]
  Function: Catalyzes the reversible isomerization-deamination of glucosamine 6-phosphate (GlcN6P) to form fructose 6-phosphate (Fru6P) and ammonium ion.
  Evidence for the pathway: by sequence model

Pathway: N-acetylneuraminate degradation (amino-sugar metabolism) in Staphylococcus aureus (strain USA300).
